Caption: Regulation of Angiogenesis by HIF-1α in bone homeostasis. This diagram illustrates the signaling network centered on HIF-1α as a pivotal regulator of angiogenic-osteogenic coupling. Under hypoxia or pharmacological intervention, HIF-1α protein is stabilized. For example, CO2+ (Cobalt ions) and DFO (Deferoxamine, an iron chelator) can stabilize HIF-1α by inhibiting the activity of prolyl hydroxylases (PHDs) and the VHL (von Hippel-Lindau) protein, thereby preventing HIF-1α degradation. Additionally, various natural compounds and biological agents, such as TSD (Tao-Hong-Si-Wu decoction), SAL (Salidroside), ECG (Epicatechin gallate), and PL (Platelet lysate), have been shown to activate or upregulate the HIF-1α signaling pathway through different mechanisms. Stabilized HIF-1α, in concert with pathways like STAT3, then promotes the transcription and expression of its key downstream target, VEGF (Vascular Endothelial Growth Factor). The upregulation of VEGF is a critical driver for the formation of H-type vessels (a specialized capillary subtype tightly associated with osteogenesis), ultimately leading to Angiogenesis
Paper: HIF-1α at the intersection of hypoxia, ferroptosis-associated stress, and cell death crosstalk in osteomyelitis. Jinglin Li, et al. Front Cell Dev Biol. 2026 Jan 30;14(NA). PMC12901439, F5
Pathway figure: Angiogenesis by HIF-1A in bone homeostasis
